Target: DAAM1
Organism: Homo sapiens
Identifier: Q9Y4D1
Protein name: Disheveled-associated activator of morphogenesis 1

Regulation collected from pathway and interaction resources:
1. DVL1 (Segment polarity protein dishevelled homolog DVL-1) activates DAAM1 [HPRD, KEGG, SIGNOR, SPIKE, SignaLink3, Wang; PMID 11779461, 19365405, 20006983, 23331499]
2. DVL1P1 (Putative segment polarity protein dishevelled homolog DVL1P1) activates DAAM1 [KEGG, SIGNOR; PMID 23151663]
3. SRC (Proto-oncogene tyrosine-protein kinase Src) acts on DAAM1 [DOMINO, PhosphoSite; PMID 31406243]
4. Signalling regulators without a cited paper, each activates DAAM1: CTCF, TGFBR2 [Cui2007, Wang]
5. E2F4 (Transcription factor E2F4) regulates transcription of DAAM1 [HTRIdb; PMID 17531812]
6. FOXO1 (Forkhead box protein O1) induces transcription of DAAM1 [ReMap, TFactS, DoRothEA confidence A; PMID 12351634]
7. FOXP3 (Forkhead box protein P3) regulates transcription of DAAM1 [HTRIdb; PMID 20554955]
8. STAT6 (Signal transducer and activator of transcription 6) regulates transcription of DAAM1 [PAZAR; PMID 21828071]
9. Phosphorylation at Tyr652 by SRC [PhosphoSite]
10. Binding partners, no direction known: CLCA2 [Cui2007, Wang]; DAAM1 [DIP, HINT, IntAct; PMID 18162551, 16630611, 17986009, 18218625]; DVL2 [Cui2007, HPRD, SPIKE, Wang; PMID 11779461]; NLK [SPIKE; PMID 12556497]; PTCH1 [Cui2007, Wang]; RHOC [HINT, IntAct; PMID 18218625, 33961781]; RHOD [HINT, IntAct; PMID 18218625, 33961781]; WNT7A [Cui2007, Wang]

Intercellular roles and location: intracellular
SIGNOR pathways: WNT Signaling
NetPath pathways: Wnt
SignaLink pathways: WNT